Pathway figure: Proposed cellular mechanisms involved in insulin-stimulated androgen biosynthesis, PCOS-associated defects, and free fatty acid-induced insulin resistance and androgen production, together with AT2R and PPARG actions
Paper: Role of Lipotoxicity and Contribution of the Renin-Angiotensin System in the Development of Polycystic Ovary Syndrome. Alexandre Connolly, et al. Int J Endocrinol. 2018;2018:4315413. PMC6008888, Figure 1

Caption: Proposed cellular mechanisms involved in insulin-stimulated androgen biosynthesis, PCOS-associated defects, and free fatty acid-induced insulin resistance and androgen production, together with AT2R and PPARγ actions. Serine phosphorylation of IRS-1 prevents its binding with PI3K and inhibits insulin signaling. Moreover, serine phosphorylation of P450c17 increases its 17,20-lyase activity and thus androgen biosynthesis. Interestingly, serine phosphorylation of IRS-1 is constitutively increased in PCOS women and increased by nonesterified fatty acid (NEFA) overload. Insulin-stimulated androgen production has been shown to be reduced by specific inhibition of PI3K and increased by specific inhibition of MEK. MEK/ERK activity was found to be constitutively reduced in PCOS women and inhibited by NEFAs. It was also suggested that P450c17 activity may be stimulated by other players of the MAPK pathway, such as MKK3/6-p38 and MKK4/7-JNK, whose activities are not reduced, and may be even increased, in women with PCOS. Adapted from [].
